SNARE complex (SNAP23, STX4, VAMP2)
Homo sapiens, CORUM

SNARE (N-ethylmaleimide-sensitive factor attachment protein receptor) complexes are responsible for membrane fusion in the secretory pathway.

Functions: exocytosis; synaptic vesicle exocytosis; SNARE complex; neutrophil degranulation; membrane fusion; tertiary granule; secretory vesicle
Cell line: human neutrophil-differentiating HL-60 cells; human peripheral blood neutrophils
Purification: coimmunoprecipitation; electron microscopy; far western blotting
Reference: PMID 16920918

Subunits (3):
- SNAP23 (synaptosome associated protein 23): Synaptosomal-associated protein 23
- STX4 (syntaxin 4): Syntaxin-4
- VAMP2 (vesicle associated membrane protein 2): Vesicle-associated membrane protein 2
